Published model T_Maritima: Thiamine metabolism
Organism: Thermotoga maritima MSB8
1 reaction and 1 gene.
The model file names no subsystems; reactions are grouped by the subsystem or pathway that their identifiers have in BiGG, VMH, KEGG or MetaCyc, so a group may be only a fragment of its pathway.

reaction | equation | compartment | EC | gene rule | PMID
4-amino-5-hydroxymethyl-2-methylpyrimidine synthetase | 5-amino-1-(5-phospho-D-ribosyl)imidazole + 2 H+ -> 4-Amino-5-hydroxymethyl-2-methylpyrimidine + Glycolaldehyde + Phosphate | cytoplasm | - | TM_0788 | -